Enzyme: Camk2a
Species: Mus musculus
Database: iPTMnet
Note: the organism is that of the substrates

Substrates (phosphorylation sites) (1):
- Camk2a (calcium/calmodulin-dependent protein kinase II alpha): T286 (UniProt); PMID 28130356
